Ortholog: parkin
KEGG ortholog K04556
Symbol: PARK2
EC: 2.3.2.31

Pathways:
Ubiquitin mediated proteolysis (map04120)
Mitophagy - animal (map04137)
Protein processing in endoplasmic reticulum (map04141)
Parkinson disease (map05012)
Amyotrophic lateral sclerosis (map05014)
Pathways of neurodegeneration - multiple diseases (map05022)

Diseases:
Ovarian cancer (H00027)
Parkinson disease (H00057)
Parkinsonian syndrome (H01600)

Functional classification:
KEGG Orthology (KO) > Brite Hierarchies > Protein families: genetic information processing > Membrane trafficking
KEGG Orthology (KO) > Brite Hierarchies > Protein families: genetic information processing > Ubiquitin system
KEGG Orthology (KO) > Brite Hierarchies > Protein families: genetic information processing > Mitochondrial biogenesis
Enzymes > 2. Transferases > 2.3  Acyltransferases > 2.3.2  Aminoacyltransferases > 2.3.2.31  RBR-type E3 ubiquitin transferase
Membrane trafficking > Autophagy > Mitophagy > PINK1-Parkin associated proteins
Membrane trafficking > Autophagy > Aggrephagy > Other aggrephagy associated proteins
Membrane trafficking > Autophagy > Xenophagy > Other xenophagy associated proteins
Ubiquitin system > Ubiquitin ligases (E3) > Single Ring-finger type E3 > RBR proteins
Mitochondrial biogenesis > Mitochondrial quality control factors > Mitophagy factors > Parkin-dependent mechanism factors

Genes in model organisms:
Homo sapiens (human): PRKN
Mus musculus (house mouse): Prkn
Drosophila melanogaster (fruit fly): park
Caenorhabditis elegans (nematode): pdr-1
Rattus norvegicus (rat): Prkn
Danio rerio (zebrafish): prkn

References:
Imai Y et al. CHIP is associated with Parkin, a gene responsible for familial Parkinson's disease, and enhances its ubiquitin ligase activity. Mol Cell 10:55-67 (2002) doi:10.1016/S1097-2765(02)00583-X
Chung KK et al. S-nitrosylation of parkin regulates ubiquitination and compromises parkin's protective function. Science 304:1328-31 (2004) doi:10.1126/science.1093891
Kitada T et al. Mutations in the parkin gene cause autosomal recessive juvenile parkinsonism. Nature 392:605-8 (1998) PMID:9560156
